Reaction: ADP-beta-D-ribose (MNXM1104545) + acetate (MNXM26) = 3''-O-acetyl-ADP-D-ribose (MNXM117128) + H(+) (MNXM1) + H2O (WATER)
Mass and charge balanced.
Compounds:
- ADP-beta-D-ribose (MNXM1104545; chebi:191409), C15H23N5O14P2, charge 0, SMILES NC1=C2N=CN([C@@H]3O[C@H](COP(=O)(O)OP(=O)(O)OC[C@H]4O[C@@H](O)[C@H](O)[C@@H]4O)[C@@H](O)[C@H]3O)C2=NC=N1
- acetate (MNXM26; chebi:30089), C2H3O2, charge -1, SMILES CC(=O)[O-]
- 3''-O-acetyl-ADP-D-ribose (MNXM117128; chebi:142723), C17H23N5O15P2, charge -2, SMILES CC(=O)O[C@@H]1[C@@H](COP(=O)([O-])OP(=O)([O-])OC[C@H]2O[C@@H](N3C=NC4=C(N)N=CN=C43)[C@H](O)[C@@H]2O)OC(O)[C@@H]1O
- H(+) (MNXM1; mnx:PROTON), H, charge 1, SMILES [H+]
- H2O (WATER; mnx:WATER), H2O, charge 0, SMILES [H]O[H]

The same reaction in each source database:
- KEGG: 3''-O-Acetyl-ADP-D-ribose + H2O <=> ADP-ribose + Acetate
- MetaCyc: 3''-O-acetyl-ADP-ribose + H2O => ADP-D-ribose + acetate + H+
- Rhea: 3''-O-acetyl-ADP-D-ribose + H2O = ADP-D-ribose + acetate + H(+)
- ModelSEED: H2O + 3''-O-acetyl-ADP-ribose = Acetate + H+ + ADPribose

Names: O-acetyl-ADP-D-ribose carboxylesterase; O-acetyl-ADP-ribose deacetylase
EC numbers: 3.1.1.106 (O-acetyl-ADP-ribose deacetylase); 3.1.1.y
Source identifiers: KEGG R12390, MetaCyc RXN-19911, Rhea 59244, ModelSEED rxn41104
MetaNetX MNXR163813
